[Methylmalonyl-CoA:pyruvate carboxytransferase]
KEGG compound C04682
Also called: Holo-[methylmalonyl-CoA:pyruvate carboxytransferase]; Biotin-[methylmalonyl-CoA:pyruvate carboxytransferase]; Holo-[methylmalonyl-CoA-carboxyltransferase]; Biotin-[methylmalonyl-CoA-carboxyltransferase]

## Properties
- Formula: C17H27N5O4SR2

## Reactions
- ATP + Biotin + Apo-[methylmalonyl-CoA:pyruvate carboxytransferase] <=> AMP + Diphosphate + [Methylmalonyl-CoA:pyruvate carboxytransferase] (R04563, EC 6.3.4.9)

## Comment
- Generic compound in reaction hierarchy

## Cross-references
- PubChem: 7263
